Olfr156 (MGI:MGI:1352683)
GO-CAM causal activity model. Organism: Mus musculus.

Annotated activities:
- Or13c7b acts causally upstream of or within sensory perception of smell [sequence alignment: PMID 10452948]
- Or13c7b acts causally upstream of or within G protein-coupled receptor signaling pathway [sequence alignment: PMID 10452948]
- Or13c7b has olfactory receptor activity [sequence alignment: PMID 14611657]
Other statements:
- Or13c7b (located in membrane) [sequence alignment: PMID 14611657]
- Or13c7b (located in plasma membrane) [sequence similarity: PMID 10452948]